# Uncharacterized protein YgfT (ygfT, b2887, UniProt Q46820)

Organism: Escherichia coli K-12 MG1655
General function: glutamate biosynthetic process

## Gene Ontology
Function: 4 iron, 4 sulfur cluster binding; cytoplasm; flavin adenine dinucleotide binding; glutamate biosynthetic process; metal ion binding; oxidoreductase activity; oxidoreductase activity, acting on the CH-NH2 group of donors, NAD or NADP as acceptor